# conjugated bile acid:L-amino acid N-acyltransferase
KEGG reaction R13688

Equation
Glycocholate + L-Amino acid <=> Amino acid---bile acid amidate + Glycine

Enzymes
conjugated bile acid:L-amino acid N-acyltransferase (EC 2.3.1.337)
